Selenocysteinyl-tRNA(Sec) biosynthesis in Sorangium cellulosum (strain So ce56) (Polyangium cellulosum (strain So ce56))

Class: Aminoacyl-tRNA biosynthesis

Sub-pathway: L-seryl-tRNA(Sec) from L-serine and tRNA(Sec)
Step 1 of 1: Serine--tRNA ligase, gene serS (sce8136), UniProt A9FM88, EC 6.1.1.11
  tRNA(Ser) + L-serine + ATP = L-seryl-tRNA(Ser) + AMP + diphosphate + H(+) [RHEA:12292]
  tRNA(Sec) + L-serine + ATP = L-seryl-tRNA(Sec) + AMP + diphosphate + H(+) [RHEA:42580]
  Location: Cytoplasm
  Function: Catalyzes the attachment of serine to tRNA(Ser). Is also able to aminoacylate tRNA(Sec) with serine, to form the misacylated tRNA L-seryl-tRNA(Sec), which will be further converted into selenocysteinyl-tRNA(Sec).
  Evidence for the pathway: by sequence model
